A compound

## Properties
Formula: C16H18N2O3
Exact mass: 286.1317
Mol weight: 286.3257

This compound is Levcromakalim.
KEGG compound C11697
Also called: (-)-Cromakalim

## Comment
Same as: D02385

## Cross-references
CAS: 94535-50-9
PubChem: 13862
ChEBI: 6436
PDB-CCD: ETJ[PDBj]
NIKKAJI: J257.580I
